3-((2-iodothiazol)-4-ethynyl)-5-fluorobenzonitrile
Rattus norvegicus, Comparative Toxicogenomics Database, MeSH C575635

3-((2-iodothiazol)-4-ethynyl)-5-fluorobenzonitrile binds to protein:
- Grm5 (PMID 21207959)
